# Vps34-Vps15-Beclin1-Slamf1 complex
Organism: Mus musculus
Source: CORUM 5.0

Subunits:
Becn1
Pik3c3
Pik3r4
Slamf1